Source: MetaCyc pathway diagram

Processes:
1. UDP-α-D-glucose + 2',3,4,4',6'-pentahydroxychalcone => 2',3,4,4',6'-pentahydroxychalcone 4'-O-β-D-glucoside + UDP + H+
   catalysed by: chalcone 4'-O-glucosyltransferase [cytoplasm]
2. O2 + 2',3,4,4',6'-pentahydroxychalcone 4'-O-β-D-glucoside => bracteatin 6-O-glucoside + H2O
   catalysed by: aureusidin synthase [vacuolar lumen]
3. naringenin chalcone + UDP-α-D-glucose => UDP + H+ + 2',4,4',6'-tetrahydroxychalcone 4'-O-β-D-glucoside
   catalysed by: chalcone 4'-O-glucosyltransferase [cytoplasm]
4. O2 + 2',4,4',6'-tetrahydroxychalcone 4'-O-β-D-glucoside => H2O + aureusidin 6-O-glucoside
   catalysed by: aureusidin synthase [vacuolar lumen]
5. butein + UDP-α-D-glucose => H+ + UDP + butein 4'-β-D-glucoside
   catalysed by: 6'-deoxychalcone 4'-glucosyltransferase (inhibited by Cu2+, p-hydroxymercuribenzoate, Zn2+, N-ethylmaleimide); 6'-deoxychalcone 4'-glucosyltransferase (inhibited by Zn2+, Cu2+, p-hydroxymercuribenzoate, N-ethylmaleimide)
6. butein 4'-β-D-glucoside + O2 => aureusidin 6-O-glucoside + H2O
   catalysed by: aureusidin synthase [vacuolar lumen]
7. O2 + A(H2) + butein 4'-β-D-glucoside => A + 2 H2O + sulfuretin 6-glucoside
   catalysed by: aureusidin synthase [vacuolar lumen]
8. O2 + 2 2',3,4,4',6'-pentahydroxychalcone 4'-O-β-D-glucoside => 2 H2O + 2 aureusidin 6-O-glucoside
   catalysed by: aureusidin synthase [vacuolar lumen]
9. UDP-α-D-glucose + sulfuretin => sulfuretin 6-glucoside + UDP + H+
   catalysed by: 6'-deoxychalcone 4'-glucosyltransferase (inhibited by N-ethylmaleimide, Cu2+, Zn2+, p-hydroxymercuribenzoate)

The pathway described above is: aurone biosynthesis

Identifier: PWY-1901
